Organism: Homo sapiens

Receptors in cell-cell communication lists:
- CSF1R (Macrophage colony-stimulating factor 1 receptor): listed by ICELLNET (via LIANA), LIANA consensus

Ligand: CSF1+IL34